MNXR149682: reaction in the MetaNetX namespace

Reaction: 3-dimethylallyl-4-hydroxybenzoate (MNXM101966) + 3-Amino-4,7-dihydroxy-8-chlorocoumarin (MNXM5512) = Chlorobiocic acid (MNXM6208)
Not balanced or not checked.

The same reaction in each source database:
- KEGG R06776: 3-Amino-4,7-dihydroxy-8-chlorocoumarin + 3-Dimethylallyl-4-hydroxybenzoate <=> Chlorobiocic acid
- ModelSEED rxn39769: 3-Dimethylallyl-4-hydroxybenzoate + 3-Amino-4,7-dihydroxy-8-chlorocoumarin = Chlorobiocic acid
